MNXR143094: Zymosterol ester yeast specific exchange

Reaction: Zymosterol ester (yeast specific) [side 1] = Zymosterol ester (yeast specific) [side 2]
Mass and charge balanced. Transport between compartments.
Compounds:
- Zymosterol ester (yeast specific) (MNXM147334; biggM:zymstest_SC)

The same reaction in each source database:
- BiGG EX_zymstest_SC_e (Zymosterol ester yeast specific exchange): Zymosterol ester  yeast specific C1694H2993O101 [model boundary] = Zymosterol ester  yeast specific C1694H2993O101 [extracellular]
